# Ackermannviridae exonuclease
KEGG ortholog K27220
